# Delphinidin 3-O-(6''-O-malonyl)-beta-D-glucoside + Malonyl-CoA <=> Delphinidin 3-O-3'',6''-O-dimalonylglucoside + CoA
KEGG reaction R07886

## Equation
Delphinidin 3-O-(6''-O-malonyl)-beta-D-glucoside + Malonyl-CoA <=> Delphinidin 3-O-3'',6''-O-dimalonylglucoside + CoA

## Compounds
  CoA (C00010, C21H36N7O16P3S)
  Malonyl-CoA (C00083, C24H38N7O19P3S)
  Delphinidin 3-O-3'',6''-O-dimalonylglucoside (C16290, C27H25O18)
  Delphinidin 3-O-(6''-O-malonyl)-beta-D-glucoside (C16301, C24H23O15)

## Substrate-product pairs
  CoA / Malonyl-CoA (RC00004)
  Delphinidin 3-O-3'',6''-O-dimalonylglucoside / Delphinidin 3-O-(6''-O-malonyl)-beta-D-glucoside (RC00055)

## Pathways
  Anthocyanin biosynthesis (map00942)

## Enzymes
  (EC 2.3.1.-)

## Orthologs
  anthocyanidin 3-O-glucoside-3'',6''-O-dimalonyltransferase (3MaT2, K12932)

## Comment
  malonyl-CoA:anthocyanidin 3-O-glucoside-3'',6''-O-dimalonyltransferase
